Organism: Bacillus pumilus (strain SAFR-032)

Sub-pathway: 5-aminolevulinate from L-glutamyl-tRNA(Glu)
Step 1 of 2: Glutamyl-tRNA reductase, gene hemA (BPUM_2458), UniProt A8FFV4, EC 1.2.1.70
  (S)-4-amino-5-oxopentanoate + tRNA(Glu) + NADP(+) = L-glutamyl-tRNA(Glu) + NADPH + H(+) [RHEA:12344]
  Function: Catalyzes the NADPH-dependent reduction of glutamyl-tRNA(Glu) to glutamate 1-semialdehyde (GSA).
  Evidence for the pathway: by sequence model
Step 2 of 2: Glutamate-1-semialdehyde 2,1-aminomutase 1, gene hemL1 (BPUM_0825), UniProt A8FB92, EC 5.4.3.8
  (S)-4-amino-5-oxopentanoate = 5-aminolevulinate [RHEA:14265]
  Cofactors: pyridoxal 5'-phosphate
  Location: Cytoplasm
  Evidence for the pathway: by sequence model
Step 2 of 2: Glutamate-1-semialdehyde 2,1-aminomutase 2, gene hemL2 (BPUM_2453), UniProt A8FFU9, EC 5.4.3.8
  (S)-4-amino-5-oxopentanoate = 5-aminolevulinate [RHEA:14265]
  Cofactors: pyridoxal 5'-phosphate
  Location: Cytoplasm
  Evidence for the pathway: by sequence model

Sub-pathway: coproporphyrinogen-III from 5-aminolevulinate
Step 2 of 4: Porphobilinogen deaminase, gene hemC (BPUM_2456), UniProt A8FFV2, EC 2.5.1.61
  4 porphobilinogen + H2O = hydroxymethylbilane + 4 NH4(+) [RHEA:13185]
  Cofactors: dipyrromethane
  Evidence for the pathway: by sequence model
Step 4 of 4: Uroporphyrinogen decarboxylase, gene hemE (BPUM_0958), UniProt A8FBM5, EC 4.1.1.37
  uroporphyrinogen III + 4 H(+) = coproporphyrinogen III + 4 CO2 [RHEA:19865]
  Location: Cytoplasm
  Function: Catalyzes the decarboxylation of four acetate groups of uroporphyrinogen-III to yield coproporphyrinogen-III.
  Evidence for the pathway: by sequence model

Pathway: protoporphyrin-IX biosynthesis (porphyrin-containing compound metabolism) in Bacillus pumilus (strain SAFR-032).
